Pathway figure: Wnt signaling pathway
Paper: Wnt Signaling in Hepatocellular Carcinoma: Biological Mechanisms and Therapeutic Opportunities. Yingying Zhu, et al. Cells. 2024 Dec;13(23). PMC11640042, F1
Possible Homo sapiens genes, matched automatically to the figure's text: LRP5, LRP6, APC, RYK, CTNNB1, NLK

Caption: Wnt signaling pathway. (A) Classical Wnt signaling pathway. (B,C) Non-classical Wnt signaling pathway
